Type: protein
Organism: Homo sapiens

Targets:
1. [this protein] stabilizes BHLHE40 by deubiquitination. PMID 25202122
2. [this protein] destabilizes LGMN by deubiquitination. PMID 24610907

Regulator: USP17L2
Identifier: Q6R6M4
Protein name: Ubiquitin carboxyl-terminal hydrolase 17